A biochemical reaction

## Equation
(1S,3R,4S)-3,4-Dihydroxycyclohexane-1-carboxylate + NAD+ <=> (1S,4S)-4-Hydroxy-3-oxocyclohexane-1-carboxylate + NADH + H+

## Compounds
NAD+ (C00003, C21H28N7O14P2)
NADH (C00004, C21H29N7O14P2)
H+ (C00080, H)
(1S,4S)-4-Hydroxy-3-oxocyclohexane-1-carboxylate (C04670, C7H10O4)
(1S,3R,4S)-3,4-Dihydroxycyclohexane-1-carboxylate (C04687, C7H12O4)

## Substrate-product pairs
NAD+ / NADH (RC00001)
(1S,4S)-4-Hydroxy-3-oxocyclohexane-1-carboxylate / (1S,3R,4S)-3,4-Dihydroxycyclohexane-1-carboxylate (RC00154)

This reaction is (1S,3R,4S)-3,4-dihydroxycyclohexane-1-carboxylate:NAD+ 3-oxidoreductase.
KEGG reaction R05315

## Enzymes
hydroxycyclohexanecarboxylate dehydrogenase (EC 1.1.1.166)

## Cross-references
RHEA: 10519
